Organism: Homo sapiens
Source: CPAD, pathway

Members (81):
1. ACKR3, ADAMTS6, ALOX12, ANGPTL2, ANGPTL3, BDKRB1, BDKRB2, BMP6, BRAF, BSG, CAB39, CCL21, CCR7, CDKN2A, CLIC1, CXCR4, EGF, EGFR, FGFR1, FLNA, GAB2, GLI1, GPC3, HGF, HLA-G, HNRNPA2B1, HOXB7, HPCAL1, IL17RB, KCTD12, LEP, LGALS1, LGI1, LILRB2, MAGI1, MET, MIF, MST1R, NASP, NDRG2, NMI, NTS, OTX1, P2RY2, PAK4, PBX3, PEBP1, PHB1, PPME1, PRKCD
2. PROM1, PTAFR, RAB17, RAP2B, REG1A, RNF181, RNF7, SHH, SIAH1, SIRT6, SLC12A4, SMAD4, SNCG, SPRY2, STK26, TACSTD2, TGM2, TLN1, TNFRSF8, TNFSF11, TRPM7, TSG101, TSPAN8, TSPAN9, TTR, UBE2C, UCHL1, USO1, VAV3, YAP1, ZFX

Category: ERK signaling pathway